MNXR161189: Phospholipid: diacylglycerol acyltransferase (16:1(9Z)/20:4(5Z,8Z,11Z,14Z)/20:4(5Z,8Z,11Z,14Z))

Reaction: 1,2-Diacyl-sn-glycerol(16:1(9Z)/20:4(5Z,8Z,11Z,14Z)) + Phosphatidylethanolamine(16:1(9Z)/20:4(5Z,8Z,11Z,14Z)) = Triacylglycerol (16:1(9Z)/20:4(5Z,8Z,11Z,14Z)/20:4(5Z,8Z,11Z,14Z)) + a 1-acyl-sn-glycero-3-phosphoethanolamine (n-C16:1)
Not balanced or not checked.
Compounds:
- 1,2-Diacyl-sn-glycerol(16:1(9Z)/20:4(5Z,8Z,11Z,14Z)) (MNXM1091528; biggM:12dgr1619Z204n6)
- Phosphatidylethanolamine(16:1(9Z)/20:4(5Z,8Z,11Z,14Z)) (MNXM1093862; biggM:pe1619Z204n6)
- Triacylglycerol (16:1(9Z)/20:4(5Z,8Z,11Z,14Z)/20:4(5Z,8Z,11Z,14Z)) (MNXM1094201; biggM:tag1619Z204n6204n6)
- a 1-acyl-sn-glycero-3-phosphoethanolamine (n-C16:1) (MNXM6601; metacycM:CPD0-2151), C21H42NO7P, charge 0, SMILES CCCCCCCCC=CCCCCCC(=O)OC[C@@H](O)COP(=O)([O-])OCC[NH3+]

The same reaction in each source database:
- BiGG PLDAGAT_HDE_ARA_ARA_PE_11_c (Phospholipid: diacylglycerol acyltransferase (16:1(9Z)/20:4(5Z,8Z,11Z,14Z)/20:4(5Z,8Z,11Z,14Z))): 1-Acyl-sn-glycero-3-phosphoethanolamine (n-C16:1) + Triacylglycerol (16:1(9Z)/20:4(5Z,8Z,11Z,14Z)/20:4(5Z,8Z,11Z,14Z)) = 1,2-Diacyl-sn-glycerol(16:1(9Z)/20:4(5Z,8Z,11Z,14Z)) + Phosphatidylethanolamine(16:1(9Z)/20:4(5Z,8Z,11Z,14Z))
